Data on one enzyme class from the literature (BRENDA) (part 1 of 10)
Reaction: 2'-deoxyribonucleoside 5'-diphosphate + thioredoxin disulfide + H2O = ribonucleoside 5'-diphosphate + thioredoxin
Reaction and mechanism in Homo sapiens: 2'-deoxyribonucleoside 5'-diphosphate + thioredoxin disulfide + H2O = ribonucleoside 5'-diphosphate + thioredoxin proposed mechanism [Lammers 1983]
Natural substrates and products in Homo sapiens: ribonucleoside diphosphate + reduced thioredoxin; comment, then products: enzyme catalyzes the first unique step in DNA synthesis 2'-deoxyribonucleoside diphosphate + oxidized thioredoxin + H2O [Lammers 1983]; ribonucleoside 5'-diphosphate + thioredoxin -> 2'-deoxyribonuleoside 5'-diphosphate + thioredoxin disulfide + H2O (the essential enzyme catalyzes the rate-limiting step in dNTP production for DNA synthesis) [Avolio 2007]; human p53R2 is a 351-residue p53-inducible ribonucleotide reductase small subunit, hp53R2 supplies dNTPs for DNA repair to cells in G0-G1 in a p53-dependent fashion, rather than exhibiting cyclic dNTP synthesis. Hp53R2 structure-function relationship determination and analysis, overview [Smith 2009]; class Ia RNRs convert nucleoside diphosphates into 2'-deoxynucleoside diphosphates using glutaredoxin or thioredoxin as cofactor [Holmgren 2010]; nucleoside 5'-diphosphate + glutaredoxin -> 2'-deoxynucleoside 5'-diphosphate + glutaredoxin disulfide + H2O (class Ia RNRs) [Holmgren 2010]; nucleoside 5'-diphosphate + thioredoxin -> 2'-deoxynucleoside 5'-diphosphate + thioredoxin disulfide + H2O (class Ia RNRs) [Holmgren 2010]
Substrates and products in Homo sapiens: ribonucleoside diphosphate + reduced thioredoxin => 2'-deoxyribonucleoside diphosphate + oxidized thioredoxin + H2O [Elford 1981, Lammers 1983, Holmgren 1981, Young 1994]; ribonucleoside diphosphate + reduced thioredoxin enzyme catalyzes the first unique step in DNA synthesis; products: 2'-deoxyribonucleoside diphosphate + oxidized thioredoxin + H2O [Lammers 1983]; CDP + reduced thioredoxin -> 2'-dCDP + thioredoxin disulfide + H2O [Shao 2005]; ribonucleoside 5'-diphosphate + thioredoxin -> 2'-deoxyribonuleoside 5'-diphosphate + thioredoxin disulfide + H2O [Avolio 2007]; dCDP is produced from CDP by the holoenzyme [Zhu 2009]; CDP as substrate resulting information of product dCDP [Krishnan 2008]; the class I RNR active-site disulfide bridge between Cys225 and Cys462 must be reduced for a complete turnover. The electron required for this reduction is provided by a redox network, which involves a cysteine pair at the C-terminus of the R1 subunit, the thioredoxin or glutaredoxin system, and NADPH. For in vitro experiments, the disulfide bridge can be reduced by small thiol compounds such as DTT [Holmgren 2010]; ADP + thioredoxin -> 2'-dADP + thioredoxin disulfide + H2O [Knappenberger 2016, Petrelli 2014]; CDP + thioredoxin -> 2'-dCDP + thioredoxin disulfide + H2O [Knappenberger 2016, Petrelli 2014]; CDP + thioredoxin -> 2'-dCDP + thioredoxin disulfide + H2O (for ATP-bound enzyme CDP is the favored substrate) [Knappenberger 2016]; GDP + thioredoxin -> 2'-dGDP + thioredoxin disulfide + H2O [Knappenberger 2016]; UDP + thioredoxin -> 2'-dUDP + thioredoxin disulfide + H2O [Knappenberger 2016]
Cofactors in Homo sapiens: thioredoxin [Avolio 2007]; diferric(III)-tyrosyl radical cofactor (class I enzymes) [Holmgren 2010]; glutaredoxin (class Ia RNRs) [Holmgren 2010]; cofactor specificity and binding, role in reaction, overview [Holmgren 2010]; thioredoxin (class Ia RNRs) [Holmgren 2010]
Metals and ions in Homo sapiens: Mg2+ [Kowol 2007, Zhu 2009, Krishnan 2008]; Fe3+ [Zhu 2009]; Fe2+ (monomers A and B exhibit mono- and binuclear iron occupancy, the active site iron coordination environment, involving E131, H134, D100, E194, E228, and H231, is different between monomers A and B, binding structure, overview. Mobility and accessibility of the radical iron center, and radical transfer pathway, overview) [Smith 2009]; Fe3+ (class I enzymes contain diferric(III)-tyrosyl radical cofactor) [Holmgren 2010]; Mg2+ (activates) [Aye 2011]
Activators (+) in Homo sapiens: ATP stimulation of UDP reduction [Lammers 1983]; ATP stimulation of CDP reduction [Lammers 1983]; dCTP stimulation of UDP reduction [Lammers 1983]; dGTP stimulation of ADP reduction [Lammers 1983]; dGTP stimulation of tubercidin diphosphate reduction [Lammers 1983]; dTTP stimulation of UDP reduction [Lammers 1983]; dTTP stimulation of CDP reduction [Lammers 1983]; dTTP stimulation of GDP reduction [Lammers 1983]; dTTP stimulation of purine riboside diphosphate reduction [Lammers 1983]; dTTP stimulation of 2,6-diaminopurine riboside reduction [Lammers 1983]; dTTP stimulation of 2-aminopurineriboside diphosphate reduction [Lammers 1983]; dTTP stimulation of benzimidazoleriboside diphosphate reduction [Lammers 1983]; overview: stimulation of various enzymes [Lammers 1983]; stimulation by effector nucleotides [Lammers 1983]; stimulation with various substrates [Lammers 1983]; ATP (stimulation of UDP reduction) [Holmgren 1981]; ATP (stimulation of CDP reduction) [Holmgren 1981]; dGTP (stimulation of ADP reduction) [Holmgren 1981]; dTTP (stimulation of GDP reduction) [Holmgren 1981]; ATP [Zhu 2009, Krishnan 2008]; P53 (activates, required) [Smith 2009]; TTP, dATP, TTP/GDP, TTP/ATP, and TTP/dATP, 1. TTP bound at the S-site, 2. dATP bound at the S-site, 3. TTP bound at the S-site and GDP at the C-site, 4. TTP bound at the S-site and ATP at the A-site, and 5. TTP bound at the S-site and dATP at the A-site [Fairman 2011]; ATP (stimulates the reduction of CDP and ADP) [Aye 2011]; dGTP (stimulates the reduction of CDP and ADP) [Aye 2011]; ATP (binding of deoxynucleoside triphosphate effectors (ATP/dATP, dGTP, and dTTP) modulates the specificity of class I ribonucleotide reductase for CDP, UDP, ADP, and GDP substrates. The unprotonated N1 of adenosine is the primary determinant of ATP/dATP-directed specificity for CDP) [Knappenberger 2016]; ATP (binding of deoxynucleoside triphosphate effectors ATP/dATP, dGTP, and dTTP modulates the specificity of class I ribonucleotide reductase for CDP, UDP, ADP, and GDP substrates. dNTP effectors and NDP substrates bind on either side of a flexible nine-amino acid loop. The unprotonated N1 of adenosine is the primary determinant of ATP/dATP-directed specificity for CDP. Interactions with the effector nucleobase alter loop 2 geometry, resulting in changes in specificity among the four NDP substrates of ribonucleotide reductase) [Knappenberger 2016]; dATP (binding of deoxynucleoside triphosphate effectors (ATP/dATP, dGTP, and dTTP) modulates the specificity of class I ribonucleotide reductase for CDP, UDP, ADP, and GDP substrates. The unprotonated N1 of adenosine is the primary determinant of ATP/dATP-directed specificity for CDP) [Knappenberger 2016]
Activators (+) in Homo sapiens: dATP (binding of deoxynucleoside triphosphate effectors ATP/dATP, dGTP, and dTTP modulates the specificity of class I ribonucleotide reductase for CDP, UDP, ADP, and GDP substrates. dNTP effectors and NDP substrates bind on either side of a flexible nine-amino acid loop.. The unprotonated N1 of adenosine is the primary determinant of ATP/dATP-directed specificity for CDP. Interactions with the effector nucleobase alter loop 2 geometry, resulting in changes in specificity among the four NDP substrates of ribonucleotide reductase) [Knappenberger 2016]; dGTP (binding of deoxynucleoside triphosphate effectors (ATP/dATP, dGTP, and dTTP) modulates the specificity of class I ribonucleotide reductase for CDP, UDP, ADP, and GDP substrates. The O6 and protonated N1 of dGTP direct specificity for ADP) [Knappenberger 2016]; dGTP (binding of deoxynucleoside triphosphate effectors ATP/dATP, dGTP, and dTTP modulates the specificity of class I ribonucleotide reductase for CDP, UDP, ADP, and GDP substrates. dNTP effectors and NDP substrates bind on either side of a flexible nine-amino acid loop. The O6 and protonated N1 of dGTP direct specificity for ADP. Interactions with the effector nucleobase alter loop 2 geometry, resulting in changes in specificity among the four NDP substrates of ribonucleotide reductase) [Knappenberger 2016]; dTTP (binding of deoxynucleoside triphosphate effectors (ATP/dATP, dGTP, and dTTP) modulates the specificity of class I ribonucleotide reductase for CDP, UDP, ADP, and GDP substrates. The 5-methyl, O4, and N3 groups of dTTP contributes to specificity for GDP) [Knappenberger 2016]; dTTP (binding of deoxynucleoside triphosphate effectors ATP/dATP, dGTP, and dTTP modulates the specificity of class I ribonucleotide reductase for CDP, UDP, ADP, and GDP substrates. dNTP effectors and NDP substrates bind on either side of a flexible nine-amino acid loop. Interactions with the effector nucleobase alter loop 2 geometry, resulting in changes in specificity among the four NDP substrates of ribonucleotide reductase) [Knappenberger 2016]; ATP (allosteric effector of CDP reaction) [Petrelli 2014]
Inhibitors (-) in Homo sapiens: 2,3,4-Trihydroxybenzamide [Elford 1981]; 2,3,4-trihydroxybenzohydroxamic acid (0.0035 mM, 50% inhibition) [Elford 1981]; 2,3-dihydroxybenzohydroxamic acid (0.008 mM, 50% inhibition) [Elford 1981]; 2,4-dichlorobenzohydroxamic acid (0.45 mM, 50% inhibition) [Elford 1981]; 2,4-dihydroxybenzohydroxamic acid (0.3 mM, 50% inhibition) [Elford 1981]; 2,5-dihydroxybenzohydroxamic acid (0.2 mM, 50% inhibition) [Elford 1981]; 2,6-dihydroxybenzohydroxamic acid (0.1 mM, 50% inhibition) [Elford 1981]; 2-aminobenzohydroxamic acid (0.12 mM, 50% inhibition) [Elford 1981]; 2-hydroxy-3-methylbenzohydroxamic acid (0.15 mM, 50% inhibition) [Elford 1981]; 2-hydroxy-4-aminobenzohydroxamic acid (0.2 mM, 50% inhibition) [Elford 1981]; 2-hydroxybenzohydroxamic acid (0.15 mM, 50% inhibition) [Elford 1981]; 3,4,5-Trihydroxybenzamide [Elford 1981]; 3,4,5-Trihydroxybenzohydroxamic acid (0.01 mM, 50% inhibition) [Elford 1981]; 3,4,5-Trihydroxybenzoic acid [Elford 1981]; 3,4,5-trimethoxybenzohydroxamic acid (0.1 mM, 50% inhibition) [Elford 1981]; 3,4-diaminobenzohydroxamic acid (0.04 mM, 50% inhibition) [Elford 1981]; 3,4-dichlorobenzohydroxamic acid (0.3 mM, 50% inhibition) [Elford 1981]; 3,4-Dihydroxybenzamide [Elford 1981]; 3,4-dihydroxybenzohydroxamic acid (0.03 mM, 50% inhibition) [Elford 1981]; 3,4-dimethoxybenzohydroxamic acid (0.3 mM, 50% inhibition) [Elford 1981]; 3,4-dimethylbenzohydroxamic acid (0.3 mM, 50% inhibition) [Elford 1981]; 3,5-dihydroxybenzohydroxamic acid (0.4 mM, 50% inhibition) [Elford 1981]; 3-aminobenzohydroxamic acid (0.35 mM, 50% inhibition) [Elford 1981]; 3-hydroxybenzohydroxamic acid (0.35 mM, 50% inhibition) [Elford 1981]; 4-aminobenzohydroxamic acid (0.15 mM, 50% inhibition) [Elford 1981]; 4-dimethylaminobenzohydroxamic acid (0.5 mM, 50% inhibition) [Elford 1981]; 4-hydroxybenzohydroxamic acid (0.30 mM, 50% inhibition) [Elford 1981]; 4-methoxybenzohydroxamic acid (0.5 mM, 50% inhibition) [Elford 1981]; 4-methylaminobenzohydroxamic acid (0.33 mM, 50% inhibition) [Elford 1981]; 4-nitrobenzohydroxamic acid (0.5 mM, 50% inhibition) [Elford 1981]; Acetohydroxamic acid (1 mM, 50% inhibition) [Elford 1981]; benzohydroxamic acid (0.4 mM, 50% inhibition) [Elford 1981]; Hydroxyurea (0.5 mM, 50% inhibition) [Elford 1981]; Methyl 3,4,5-trihydroxybenzoate [Elford 1981]; N-Methyl 3,4,5-trihydroxybenzamide [Elford 1981]; nicotinohydroxamic acid (0.8 mM, 50% inhibition) [Elford 1981]; phenylacetohydroxamic acid (1 mM, 50% inhibition) [Elford 1981]
Inhibitors (-) in Homo sapiens: picolinohydroxamic acid (0.5 mM, 50% inhibition) [Elford 1981]; 1,10-phenanthroline [Lammers 1983]; 3,5-diamino-1H-1,2,4-triazole trivial name guanazole [Lammers 1983]; 5-(1-Aziridinyl)-2,4-dinitrobenzamide [Lammers 1983]; desferrioxamine [Lammers 1983]; EDTA [Lammers 1983, Holmgren 1981]; Hydroxyurea [Lammers 1983, Holmgren 1981, Zhu 2009, Krishnan 2008]; Isoquinoline-1-carboxaldehyde thiosemicarbazone [Lammers 1983]; overview: naturally occuring inhibitors e.g. proteins and nucleotides [Lammers 1983]; Pyridine-2-carboxaldehyde thiosemicarbazone [Lammers 1983]; 3,5-diamino-1H-1,2,4-triazole [Holmgren 1981]; dATP (inhibition of ADP reduction; inhibition of CDP reduction; inhibition of GDP reduction) [Holmgren 1981]; dGTP [Holmgren 1981]; dTTP [Holmgren 1981]; (-)-epicatechin (interacts with the R2 protein, leading to a loss of the tyrosyl radical EPR signal. Proliferation of cells exposed to (-)-epicatechin is downregulated, and deoxyribonucleotide levels are significantly diminished) [Schroeder 2005]; deferoxamine mesylate (IC50 for subunit p53R2 is 0.00316 mM, IC50 for hRRM2 subunit is 0.5 mM) [Shao 2005]; Hydroxyurea (IC50 for subunit p53R2 is 2.48 mM, IC50 for hRRM2 subunit is 0.991 mM) [Shao 2005]; triapine (IC50 for subunit p53R2 is 112 nM, IC50 for hRRM2 subunit is 144 nM) [Shao 2005]; gemcitabine [Sigmond 2007, Zhu 2009]; no enzyme inhibition by arabinoside cytosine [Sigmond 2007]; triapine i.e. 3-AP, triapine enhances the cytotoxicity of gemcitabine and arabinoside cytosine in four non-small-cell-lung-cancer cell lines, e.g. in SW1573 cells, but not in H460 cells, multiple-drug-effect analysis, overview [Sigmond 2007]; 3-aminopyridine-2-carboxaldehyde-thiosemicarbazone (i.e. 3-AP, phase I study in combination with high dose cytarabine in patients with advanced myeloid leukemia, resulting in enhanced cytarabine cytotoxicity with possible methemoglobinemia, overview) [Odenike 2008]; 2-acetylpyridine N,N-dimethylthiosemicarbazonato-N,N,S-dichlorogallium(III) [Kowol 2007]; 2-acetylpyridine N-pyrrolidinylthiosemicarbazonato-N,N,S-dichlorogallium(III) [Kowol 2007]; synthesis, characterization, cytotoxicity in human cell lines, and interaction with ribonucleotide reductase of gallium(III) and iron(III) complexes of alpha-N-heterocyclic thiosemicarbazones, overview, gallium(III) enhances, whereas iron(III) weakens the cytotoxicity of the ligands [Kowol 2007]; [bis(2-acetylpyridine N,N-dimethylthiosemicarbazonato)-N,N,S-gallium(III)] hexafluorophosphate [Kowol 2007]
Inhibitors (-) in Homo sapiens: [bis(2-acetylpyridine N,N-dimethylthiosemicarbazonato)-N,N,S-iron(III)] hexafluorophosphate [Kowol 2007]; [bis(2-acetylpyridine N,N-dimethylthiosemicarbazonato)-N,N,S-iron(III)] tetrachloroferrate(III) [Kowol 2007]; [bis(2-acetylpyridine N-pyrrolidinylthiosemicarbazonato)-N,N,S-gallium(III)] hexafluorophosphate [Kowol 2007]; [bis(2-acetylpyridine N-pyrrolidinylthiosemicarbazonato)-N,N,S-iron(III)] hexafluorophosphate [Kowol 2007]; [bis(2-acetylpyridine N-pyrrolidinylthiosemicarbazonato)-N,N,S-iron(III)] tetrachloroferrate(III) [Kowol 2007]; [bis(acetylpyrazine N,N-dimethylthiosemicarbazonato)-N,N,S-gallium(III)] hexafluorophosphate [Kowol 2007]; [bis(acetylpyrazine N,N-dimethylthiosemicarbazonato)-N,N,S-iron(III)] hexafluorophosphate [Kowol 2007]; [bis(acetylpyrazine N,N-dimethylthiosemicarbazonato)-N,N,S-iron(III)] tetrachloroferrate(III) [Kowol 2007]; [bis(acetylpyrazine N-piperidinylthiosemicarbazonato)-N,N,S-gallium(III)] hexafluorophosphate [Kowol 2007]; [bis(acetylpyrazine N-piperidinylthiosemicarbazonato)-N,N,S-iron(III)] hexafluorophosphate [Kowol 2007]; [bis(acetylpyrazine N-piperidinylthiosemicarbazonato)-N,N,S-iron(III)] tetrachloroferrate(III) [Kowol 2007]; [bis(acetylpyrazine N-pyrrolidinylthiosemicarbazonato)-N,N,S-gallium(III)] hexafluorophosphate [Kowol 2007]; [bis(acetylpyrazine N-pyrrolidinylthiosemicarbazonato)-N,N,S-iron(III)] hexafluorophosphate [Kowol 2007]; [bis(acetylpyrazine N-pyrrolidinylthiosemicarbazonato)-N,N,S-iron(III)] tetrachloroferrate(III) [Kowol 2007]; 6-chloro-9H-(3-C-methyl-2,3-di-O-acetyl-5-O-benzoyl-beta-D-ribofuranosyl)purine [Cappellacci 2008]; construction and synthesis of ribose-modified purine nucleosides as ribonucleotide reductase inhibitors. Synthesis, antitumor activity, and molecular modeling of N6-substituted 3-C-methyladenosine derivatives, an unsubstituted N6-amino group is essential for optimal cytotoxicity of 3'-Me-Ado. The anticancer nucleosides act as antimetabolites after metabolic activation by phosphorylation to the corresponding 5'-di- or 5'-triphosphates, overview [Cappellacci 2008]; N6-(2-furanylmethyl)-9H-(3-C-methyl-beta-D-ribofuranosyl)adenine [Cappellacci 2008]; N6-(2-thienylmethyl)-9H-(3-C-methyl-beta-D-ribofuranosyl)adenine [Cappellacci 2008]; N6-(3-pyrazolyl)-9H-(3-C-methyl-beta-D-ribofuranosyl)adenine [Cappellacci 2008]; N6-cyclobutyl-9H-(3-C-methyl-beta-D-ribofuranosyl)adenine [Cappellacci 2008]; N6-cycloheptyl-9H-(3-C-methyl-beta-D-ribofuranosyl)adenine [Cappellacci 2008]
Inhibitors (-) in Homo sapiens: N6-endo-norbonyl-9H-(3-C-methyl-beta-D-ribofuranosyl)adenine [Cappellacci 2008]; N6-phenyl-9H-(3-C-methyl-beta-D-ribofuranosyl)adenine [Cappellacci 2008]; 3-aminopyridine-2-carboxaldehyde thiosemicarbazone (i.e.3-AP or triapine, in combination with the nucleoside analog fludarabine for patients with refractory acute leukemias and aggressive myeloprol, phase I study, detailed overview, the inhibitor inhibits the M2 subunit, and depletes intracellular deoxyribonculeotide pools, especially dATP) [Karp 2008]; Hydroxyurea (inhibits the M2 subunit) [Karp 2008]; 3,5-diaminopyridine-2-carboxaldehyde thiosemicarbazone [Zhu 2009]; 3-amino-4-methylpyridine-2-carboxaldehyde thiosemicarbazone [Zhu 2009]; 3-aminopyridine-2-carboxaldehyde thiosemicarbazone (triapine) [Zhu 2009]; 3-methyl aminopyridine-2-carboxaldehyde thiosemicarbazone [Zhu 2009]; 5-amino-4-morpholinomethylpyridine-2-carboxaldehyde thiosemicarbazone [Zhu 2009]; 5-aminopyridine-2-carboxaldehyde thiosemicarbazone [Zhu 2009]; 5-hydroxy-4-methyl-1-formylisoquinoline thiosemicarbazone [Zhu 2009]; 5-methyl-4-amino-1-formylisoquinoline thiosemicarbazone [Zhu 2009]; inhibitory mechanisms of heterocyclic carboxaldehyde thiosemicabazones [Zhu 2009]; deferoxamine mesylate (an iron chelator) [Smith 2009]; 2-furan-3-ylbenzaldehyde N-(4-hydroxyphenyl)thiosemicarbazone [Krishnan 2008]; 2-furan-3-ylbenzaldehyde N-phenylthiosemicarbazone [Krishnan 2008]; 2-hydroxybenzaldehyde N-(4-chlorophenyl)thiosemicarbazone [Krishnan 2008]; 2-hydroxybenzaldehyde N-phenylthiosemicarbazone [Krishnan 2008]; 2-thiophen-2-ylbenzaldehyde N-(4-chlorophenyl)thiosemicarbazone [Krishnan 2008]; 2-thiophen-2-ylbenzaldehyde N-phenylthiosemicarbazone [Krishnan 2008]; 4-hydroxy-3-methoxybenzaldehyde N-(4-chlorophenyl)thiosemicarbazone [Krishnan 2008]; 4-hydroxy-3-methoxybenzaldehyde N-phenylthiosemicarbazone [Krishnan 2008]; 4-hydroxybenzaldehyde N-(2-chlorophenyl)thiosemicarbazone [Krishnan 2008]; 4-hydroxybenzaldehyde N-(2-hydroxyphenyl)thiosemicarbazone [Krishnan 2008]; 4-hydroxybenzaldehyde N-(2-methoxyphenyl)thiosemicarbazone [Krishnan 2008]; 4-hydroxybenzaldehyde N-(2-methylphenyl)thiosemicarbazone [Krishnan 2008]; 4-hydroxybenzaldehyde N-(2-nitrophenyl)thiosemicarbazone [Krishnan 2008]; 4-hydroxybenzaldehyde N-(3-chlorophenyl)thiosemicarbazone [Krishnan 2008]; 4-hydroxybenzaldehyde N-(3-hydroxyphenyl)thiosemicarbazone [Krishnan 2008]; 4-hydroxybenzaldehyde N-(3-methylphenyl)thiosemicarbazone [Krishnan 2008]; 4-hydroxybenzaldehyde N-(4-chlorophenyl)thiosemicarbazone [Krishnan 2008]
Inhibitors (-) in Homo sapiens: 4-hydroxybenzaldehyde N-(4-hydroxyphenyl)thiosemicarbazone [Krishnan 2008]; 4-hydroxybenzaldehyde N-(4-methylphenyl)thiosemicarbazone [Krishnan 2008]; 4-hydroxybenzaldehyde N-(4-nitrophenyl)thiosemicarbazone [Krishnan 2008]; 4-hydroxybenzaldehyde N-phenylthiosemicarbazone [Krishnan 2008]; synthesis and ribonucleotide reductase inhibitory activity of thiosemicarbazones, overview [Krishnan 2008]; triapine [Krishnan 2008]; caracemide [Holmgren 2010]; chlorambucil [Holmgren 2010]; cisplatin [Holmgren 2010]; Co2+ (RNR activity chelates with copper leading to inactivation) [Holmgren 2010]; clofarabine (an adenosine analogue is used in the treatment of refractory leukemias. Its mode of cytotoxicity is associated in part with the triphosphate functioning as an allosteric reversible inhibitor of hRNR, rapid inactivation) [Aye 2011]; clofarabine diphosphate (ClFDP, a C-site slow-binding, reversible inhibitor, mechanism of inhibition via altering the quaternary structure of the large subunit of RNR, overview. Binds also mutant D57N-alpha subunit. CDP protects against inhibition) [Aye 2011]; clofarabine triphosphate (ClFTP, an A-site rapidly binding reversible inhibitor, mechanism of inhibition via altering the quaternary structure of the large subunit of RNR, overview. Neither CDP (C site) nor dGTP (A site) had any effect on inhibition by ClFTP) [Aye 2011]; (2E)-2-(anthracen-9-ylmethylidene)-N-hydroxyhydrazinecarboximidamide (i.e. ABNM-13, application leads to significant alterations of deoxyribonucleoside triphosphate pool balance and a highly significant decrease of incorporation of radiolabeled cytidine into DNA of HL-60 cells. Diminished ribonucleotide reductase activity causes replication stress which is consistent with activation of Chk1 and Chk2, resulting in downregulation/degradation of Cdc25A. Cdc25B is upregulated, leading to dephosphorylation and activation of Cdk1. The combined disregulation of Cdc25A and Cdc25B is the most likely cause for ABNM-13 induced S-phase arrest) [Saiko 2011]; 2-(diphenylmethylidene)-N,N-dimethylhydrazinecarbothioamide (metal chelator, significantly decreases ribonucleotide reductase activity, whereas the NADPH/NADP+ total ratio is not reduced) [Yu 2011]; 2-[di(pyridin-2-yl)methylidene]-N,N-dimethylhydrazinecarbothioamide (metal chelator, significantly decreases ribonucleotide reductase activity, whereas the NADPH/NADP+ total ratio is not reduced) [Yu 2011]; 5'-O-valproyl-3'-C-methyladenosine (inhibits ribonucleotide reductase activity by competing with ATP as an allosteric effector and concomitantlyreduces the intracellular deoxyribonucleoside triphosphate pools. In contrast to previously used ribonucleotide reductase nucleoside analogs does not require intracellular kinases for its activity and therefore holds promise against drug resistant tumors with downregulated nucleoside kinases) [Petrelli 2014]
Inhibitors (-) in Homo sapiens: IRBIT (IRBIT is a conserved metazoan protein implicated in diverse functions. IRBIT consists of a putative enzymatic domain that has similarity to S-adenosylhomocysteine hydrolase and an essential N-terminal domain of 104 amino acids. It forms a dATPdependent complex with ribonucleotide reductase, which stabilizes dATP in the activity site of ribonucleotide reductase and thus inhibits the enzyme. Formation of the ribonucleotide reductase-IRBIT complex is regulated through phosphorylation of IRBIT, and ablation of IRBIT expression in HeLa cells causes imbalanced dNTP pools and altered cell cycle progression. Under normal physiological conditions, where ATP levels are high, such inhibition can only be achieved when binding of IRBIT is strengthened by phosphorylation) [Arnaoutov 2014]
Ki in Homo sapiens: inhibition kinetics of clofarabine di- and triphosphates, overview [Aye 2011]; 0.00004 mM for clofarabine (pH not specified in the publication, temperature not specified in the publication) [Aye 2011]; 0.4 mM for 5'-O-valproyl-3'-C-methyladenosine (pH and temperature not specified in the publication) [Petrelli 2014]
IC50 in Homo sapiens: 0.014 mM for 4-hydroxybenzaldehyde N-(4-methylphenyl)thiosemicarbazone (pH 7.2, 37°C) [Krishnan 2008]; 0.029 mM for 4-hydroxybenzaldehyde N-(3-chlorophenyl)thiosemicarbazone (pH 7.2, 37°C) [Krishnan 2008]; 0.029 mM for 4-hydroxybenzaldehyde N-(2-hydroxyphenyl)thiosemicarbazone (pH 7.2, 37°C) [Krishnan 2008]; 0.029 mM for 4-hydroxybenzaldehyde N-(3-hydroxyphenyl)thiosemicarbazone (pH 7.2, 37°C) [Krishnan 2008]; 0.03 mM for 4-hydroxybenzaldehyde N-(3-methylphenyl)thiosemicarbazone (pH 7.2, 37°C) [Krishnan 2008]; 0.037 mM for 4-hydroxybenzaldehyde N-(2-methylphenyl)thiosemicarbazone (pH 7.2, 37°C) [Krishnan 2008]; 0.039 mM for 4-hydroxybenzaldehyde N-(2-nitrophenyl)thiosemicarbazone (pH 7.2, 37°C) [Krishnan 2008]; 0.042 mM for 4-hydroxybenzaldehyde N-(2-methoxyphenyl)thiosemicarbazone (above, pH 7.2, 37°C) [Krishnan 2008]; 0.043 mM for 4-hydroxybenzaldehyde N-(4-hydroxyphenyl)thiosemicarbazone (pH 7.2, 37°C) [Krishnan 2008]; 0.045 mM for 4-hydroxybenzaldehyde N-(4-nitrophenyl)thiosemicarbazone (pH 7.2, 37°C) [Krishnan 2008]; 0.047 mM for 4-hydroxybenzaldehyde N-(2-chlorophenyl)thiosemicarbazone (pH 7.2, 37°C) [Krishnan 2008]; 0.242 mM for 4-hydroxybenzaldehyde N-phenylthiosemicarbazone (pH 7.2, 37°C) [Krishnan 2008]; 0.287 mM for 4-hydroxybenzaldehyde N-(4-chlorophenyl)thiosemicarbazone (pH 7.2, 37°C) [Krishnan 2008]; 0.5 mM for 2-hydroxybenzaldehyde N-phenylthiosemicarbazone (above, pH 7.2, 37°C) [Krishnan 2008]; 0.5 mM for 2-hydroxybenzaldehyde N-(4-chlorophenyl)thiosemicarbazone (above, pH 7.2, 37°C) [Krishnan 2008]; 0.5 mM for 4-hydroxy-3-methoxybenzaldehyde N-phenylthiosemicarbazone (above, pH 7.2, 37°C) [Krishnan 2008]; 0.5 mM for 4-hydroxy-3-methoxybenzaldehyde N-(4-chlorophenyl)thiosemicarbazone (above, pH 7.2, 37°C) [Krishnan 2008]; 0.5 mM for 2-furan-3-ylbenzaldehyde N-phenylthiosemicarbazone (above, pH 7.2, 37°C) [Krishnan 2008]; 0.5 mM for 2-furan-3-ylbenzaldehyde N-(4-hydroxyphenyl)thiosemicarbazone (above, pH 7.2, 37°C) [Krishnan 2008]; 0.5 mM for 2-thiophen-2-ylbenzaldehyde N-phenylthiosemicarbazone (above, pH 7.2, 37°C) [Krishnan 2008]; 0.5 mM for 2-thiophen-2-ylbenzaldehyde N-(4-chlorophenyl)thiosemicarbazone (above, pH 7.2, 37°C) [Krishnan 2008]; 0.011 mM for (2E)-2-(anthracen-9-ylmethylidene)-N-hydroxyhydrazinecarboximidamide (pH not specified in the publication, temperature not specified in the publication) [Saiko 2011]

Enzyme: EC 1.17.4.1: ribonucleoside-diphosphate reductase.
Class: Oxidoreductases > Acting on CH or CH2 groups > With a disulfide as acceptor
Synonyms: 2'-deoxyribonucleoside-diphosphate:oxidized-thioredoxin 2'-oxidoreductase, ADP reductase, CDP reductase, class I ribonucleotide reductase, class I ribonulceotide reductase, class I RNR, class I RR, class Ia ribonucleotide reductase, class Ia RNR, class Ia RR, class Ib ribonucleotide reductase, class Ib RNR, class Ic ribonucleotide reductase, class II RNR, manganese-ribonucleotide reductase, Mn-RNR, More, mRR, NrdA, NrdB, NrdE, NrdF, nucleoside diphosphate reductase, p53-inducible ribonucleotide reductase, R2F, reductase, ribonucleoside diphosphate, ribonucleoside 5'-diphosphate reductase, ribonucleoside diphosphate reductase, ribonucleoside-diphosphate reductase subunit M2 B, ribonucleotide diphosphate reductase, ribonucleotide reductase, RIR1, RIR2, RNR, RNR1 rRibonucleoside-diphosphate reductase large chain 1, RNR2, UDP reductase
KEGG pathways: Glutathione metabolism; Purine metabolism; Pyrimidine metabolism
BRENDA pathways: purine metabolism; pyrimidine metabolism
MetaCyc pathways: adenosine deoxyribonucleotides de novo biosynthesis I; adenosine deoxyribonucleotides de novo biosynthesis II; guanosine deoxyribonucleotides de novo biosynthesis I; guanosine deoxyribonucleotides de novo biosynthesis II; pyrimidine deoxyribonucleotides biosynthesis from CTP; pyrimidine deoxyribonucleotides de novo biosynthesis I; pyrimidine deoxyribonucleotides de novo biosynthesis III; pyrimidine deoxyribonucleotides de novo biosynthesis IV; superpathway of pyrimidine deoxyribonucleotides de novo biosynthesis (E. coli)
Protein in Homo sapiens: HeLa cells [Elford 1981]; studied in [Lammers 1983, Holmgren 1981, Young 1994, Schroeder 2005, Shao 2005, Avolio 2007, Sigmond 2007, Kowol 2007, Cappellacci 2008, Zhu 2009, Smith 2009, Krishnan 2008, Holmgren 2010, Fairman 2011, Aye 2011, Saiko 2011, Yu 2011]; RRM2B (Q7LG56) (ribonucleoside-diphosphate reductase subunit M2 B) [Qiu 2006]; RRM1 (P23921) [Gautam 2006]; patients with advanced myeloid leukemia [Odenike 2008]; adults with refractory acute leukemias and aggressive myeloproliferative disorders, MPD [Karp 2008]; RRM2 (P31350) (small subunit RIR2) [Chen 2014]; RRM2B (Q7LG56) (isoform p53R2) [Pontarin 2012]; RRM1 (P23921), RRM2 (P31350) (RRM1 (P23921): ribonucleoside-diphosphate reductase large subunit; RRM1 (P23921), RRM2 (P31350): P23921: ribonucleoside-diphosphate reductase large subunit RRM1, P31350: ribonucleoside-diphosphate reductase subunit RRM2) [Knappenberger 2016]; RRM1 (P23921) (ribonucleoside-diphosphate reductase large subunit) [Petrelli 2014, Graser-Loescher 2017, Arnaoutov 2014]; RRM2 (P31350) (ribonucleotide reductase subunit M2 (RRM2)) [Lee 2014]; RRM2B (Q7LG56) (subunit RRM2B) [Foskolou 2017]

References:
[Elford 1981] Elford, H.L.; Van't Riet, B.; Wampler, G.L.; Lin, A.L.; Elford, R.M. Regulation of ribonucleotide reductase in mammalian cells by chemotherapeutic agents (1981), Adv. Enzyme Regul., 19, 151-168.
[Lammers 1983] Lammers, M.; Follmann, H. The ribonucleotide reductases - a unique group of metalloenzymes essential for cell proliferation (1983), Struct. Bonding, 54, 27-91.
[Holmgren 1981] Holmgren, A. Regulation of ribonucleotide reductase (1981), Curr. Top. Cell. Regul., 19, 47-76.
[Young 1994] Young, P.; Leeds, J.M.; Slabaugh, M.B.; Mathews, C.K. Ribonucleotide reductase: evidence for specific association with HeLa cell mitochondria (1994), Biochem. Biophys. Res. Commun., 203, 46-52.
[Schroeder 2005] Schroeder, P.; Voevodskaya, N.; Klotz, L.O.; Brenneisen, P.; Graslund, A.; Sies, H. Loss of the tyrosyl radical in mouse ribonucleotide reductase by (-)-epicatechin (2005), Biochem. Biophys. Res. Commun., 326, 614-617.
[Shao 2005] Shao, J.; Zhou, B.; Zhu, L.; Bilio, A.J.; Su, L.; Yuan, Y.C.; Ren, S.; Lien, E.J.; Shih, J.; Yen, Y. Determination of the potency and subunit-selectivity of ribonucleotide reductase inhibitors with a recombinant-holoenzyme-based in vitro assay (2005), Biochem. Pharmacol., 69, 627-634.
[Qiu 2006] Qiu, W.; Zhou, B.; Darwish, D.; Shao, J.; Yen, Y. Characterization of enzymatic properties of human ribonucleotide reductase holoenzyme reconstituted in vitro from hRRM1, hRRM2, and p53R2 subunits (2006), Biochem. Biophys. Res. Commun., 340, 428-434.
[Gautam 2006] Gautam, A.; Bepler, G. Suppression of lung tumor formation by the regulatory subunit of ribonucleotide reductase (2006), Cancer Res., 66, 6497-6502.
[Avolio 2007] Avolio, T.M.; Lee, Y.; Feng, N.; Xiong, K.; Jin, H.; Wang, M.; Vassilakos, A.; Wright, J.; Young, A. RNA interference targeting the R2 subunit of ribonucleotide reductase inhibits growth of tumor cells in vitro and in vivo (2007), Anticancer Drugs, 18, 377-388.
[Sigmond 2007] Sigmond, J.; Kamphuis, J.A.; Laan, A.C.; Hoebe, E.K.; Bergman, A.M.; Peters, G.J. The synergistic interaction of gemcitabine and cytosine arabinoside with the ribonucleotide reductase inhibitor triapine is schedule dependent (2007), Biochem. Pharmacol., 73, 1548-1557.
[Odenike 2008] Odenike, O.M.; Larson, R.A.; Gajria, D.; Dolan, M.E.; Delaney, S.M.; Karrison, T.G.; Ratain, M.J.; Stock, W. Phase I study of the ribonucleotide reductase inhibitor 3-aminopyridine-2-carboxaldehyde-thiosemicarbazone (3-AP) in combination with high dose cytarabine in patients with advanced myeloid leukemia (2008), Invest. New Drugs, 26, 233-239.
[Kowol 2007] Kowol, C.R.; Berger, R.; Eichinger, R.; Roller, A.; Jakupec, M.A.; Schmidt, P.P.; Arion, V.B.; Keppler, B.K. Gallium(III) and iron(III) complexes of alpha-N-heterocyclic thiosemicarbazones: synthesis, characterization, cytotoxicity, and interaction with ribonucleotide reductase (2007), J. Med. Chem., 50, 1254-1265.
[Cappellacci 2008] Cappellacci, L.; Franchetti, P.; Vita, P.; Petrelli, R.; Lavecchia, A.; Jayaram, H.N.; Saiko, P.; Graser, G.; Szekeres, T.; Grifantini, M. Ribose-modified purine nucleosides as ribonucleotide reductase inhibitors. Synthesis, antitumor activity, and molecular modeling of N6-substituted 3-C-methyladenosine derivatives (2008), J. Med. Chem., 51, 4260-4269.
[Karp 2008] Karp, J.E.; Giles, F.J.; Gojo, I.; Morris, L.; Greer, J.; Johnson, B.; Thein, M.; Sznol, M.; Low, J. A phase I study of the novel ribonucleotide reductase inhibitor 3-aminopyridine-2-carboxaldehyde thiosemicarbazone (3-AP, Triapine) in combination with the nucleoside analog fludarabine for patients with refractory acute leukemias and aggressive myeloprol (2008), Leuk. Res., 32, 71-77.
[Zhu 2009] Zhu, L.; Zhou, B.; Chen, X.; Jiang, H.; Shao, J.; Yen, Y. Inhibitory mechanisms of heterocyclic carboxaldehyde thiosemicabazones for two forms of human ribonucleotide reductase (2009), Biochem. Pharmacol., 78, 1178-1185.
[Smith 2009] Smith, P.; Zhou, B.; Ho, N.; Yuan, Y.C.; Su, L.; Tsai, S.C.; Yen, Y. 2.6 a X-ray crystal structure of human p53R2, a p53-inducible ribonucleotide reductase (2009), Biochemistry, 48, 11134-11141.
[Krishnan 2008] Krishnan, K.; Prathiba, K.; Jayaprakash, V.; Basu, A.; Mishra, N.; Zhou, B.; Hu, S.; Yen, Y. Synthesis and ribonucleotide reductase inhibitory activity of thiosemicarbazones (2008), Bioorg. Med. Chem. Lett., 18, 6248-6250.
[Holmgren 2010] Holmgren, A.; Sengupta, R. The use of thiols by ribonucleotide reductase (2010), Free Radic. Biol. Med., 49, 1617-1628.
[Fairman 2011] Fairman, J.W.; Wijerathna, S.R.; Ahmad, M.F.; Xu, H.; Nakano, R.; Jha, S.; Prendergast, J.; Welin, R.M.; Flodin, S.; Roos, A.; Nordlund, P.; Li, Z.; Walz, T.; Dealwis, C.G. Structural basis for allosteric regulation of human ribonucleotide reductase by nucleotide-induced oligomerization (2011), Nat. Struct. Mol. Biol., 18, 316-322.
[Aye 2011] Aye, Y.; Stubbe, J. Clofarabine 5-di and -triphosphates inhibit human ribonucleotide reductase by altering the quaternary structure of its large subunit (2011), Proc. Natl. Acad. Sci. USA, 108, 9815-9820.
[Saiko 2011] Saiko, P.; Graser, G.; Giessrigl, B.; Lackner, A.; Grusch, M.; Krupitza, G.; Basu, A.; Sinha, B.; Jayaprakash, V.; Jaeger, W.; Fritzer-Szekeres, M.; Szekeres, T. A novel N-hydroxy-N-aminoguanidine derivative inhibits ribonucleotide reductase activity: Effects in human HL-60 promyelocytic leukemia cells and synergism with arabinofuranosylcytosine (Ara-C) (2011), Biochem. Pharmacol., 81, 50-59.
[Chen 2014] Chen, X.; Xu, Z.; Zhang, L.; Liu, H.; Liu, X.; Lou, M.; Zhu, L.; Huang, B.; Yang, C.G.; Zhu, W.; Shao, J. The conserved Lys-95 charged residue cluster is critical for the homodimerization and enzyme activity of human ribonucleotide reductase small subunit m2 (2014), J. Biol. Chem., 289, 909-920.
[Yu 2011] Yu, Y.; Suryo Rahmanto, Y.; Hawkins, C.L.; Richardson, D.R. The potent and novel thiosemicarbazone chelators di-2-pyridylketone-4,4-dimethyl-3-thiosemicarbazone and 2-benzoylpyridine-4,4-dimethyl-3-thiosemicarbazone affect crucial thiol systems required for ribonucleotide reductase activity (2011), Mol. Pharmacol., 79, 921-931.
[Pontarin 2012] Pontarin, G.; Ferraro, P.; Bee, L.; Reichard, P.; Bianchi, V. Mammalian ribonucleotide reductase subunit p53R2 is required for mitochondrial DNA replication and DNA repair in quiescent cells (2012), Proc. Natl. Acad. Sci. USA, 109, 13302-13307.
[Knappenberger 2016] Knappenberger, A.J.; Ahmad, M.F.; Viswanathan, R.; Dealwis, C.G.; Harris, M.E. Nucleoside analogue triphosphates allosterically regulate human ribonucleotide reductase and identify chemical determinants that drive substrate specificity (2016), Biochemistry, 55, 5884-5896 .
[Petrelli 2014] Petrelli, R.; Meli, M.; Vita, P.; Torquati, I.; Ferro, A.; Vodnala, M.; DAlessandro, N.; Tolomeo, M.; Del Bello, F.; Kusumanchi, P.; Franchetti, P.; Grifantini, M.; Jayaram, H.N.; Hofer, A.; Cappellacci, L. From the covalent linkage of drugs to novel inhibitors of ribonucleotide reductase synthesis and biological evaluation of valproic esters of 3-C-methyladenosine (2014), Bioorg. Med. Chem. Lett., 24, 5304-5309 .
[Graser-Loescher 2017] Graser-Loescher, G.; Schoenhuber, A.; Ciglenec, C.; Eberl, S.; Krupitza, G.; Mader, R.M.; Jadav, S.S.; Jayaprakash, V.; Fritzer-Szekeres, M.; Szekeres, T.; Saiko, P. Thiosemicarbazone derivatives, thiazolyl hydrazones, effectively inhibit leukemic tumor cell growth Down-regulation of ribonucleotide reductase activity and synergism with arabinofuranosylcytosine (2017), Food Chem. Toxicol., 108, 53-62 .
[Lee 2014] Lee, B.; Ha, S.Y.; Song, D.H.; Lee, H.W.; Cho, S.Y.; Park, C.K. High expression of ribonucleotide reductase subunit M2 correlates with poor prognosis of hepatocellular carcinoma (2014), Gut and liver, 8, 662-668 .
[Foskolou 2017] Foskolou, I.P.; Jorgensen, C.; Leszczynska, K.B.; Olcina, M.M.; Tarhonskaya, H.; Haisma, B.; DAngiolella, V.; Myers, W.K.; Domene, C.; Flashman, E.; Hammond, E.M. Ribonucleotide reductase requires subunit switching in hypoxia to maintain DNA replication (2017), Mol. Cell, 66, 206-220.e9 .
[Arnaoutov 2014] Arnaoutov, A.; Dasso, M. Enzyme regulation. IRBIT is a novel regulator of ribonucleotide reductase in higher eukaryotes (2014), Science, 345, 1512-1515 .